Hyperactivated mTORC1 downregulation of FOXO3a/PDGFRA/AKT cascade restrains tuberous sclerosis complex-associated tumor development
Hyperactivated mTORC1 downregulation of FOXO3a/PDGFRα/AKT cascade restrains tuberous sclerosis complex-associated tumor development. Li Wang, et al. Oncotarget. 2017 Aug 15;8(33):54858-54872. PMC5589626, Figure 7

Hyperactivation of mTORC1 induced by loss of TSC1/TSC2 complex results in feedback inhibition of AKT signaling through downregulation of FOXO3a/PDGFRɑ cascade, which contributes to the benign nature of TSC-associated tumors.

Candidate Homo sapiens genes, from OCR of the figure and alias matching: PDGFRA, IRS1, PTEN, PDK1, TSC2, TSC1, MLST8, MTOR, DEPTOR
